Complex: SNAPc snRNA activating protein complex
Organism: Homo sapiens
Complex Portal accession: CPX-8637
Also called: PSE-binding transcription factor complex; complexPTF

Transcription factor complex which binds to the proximal sequence element (PSE) of snRNA genes and recruits RNA Polymerase II (CPX-7481/CPX-2387)- or Pol III (CPX-2393/CPX-7482)-specific factors in the assembly of pre-initiation complex

Gene Ontology: snRNA transcription by RNA polymerase II (GO:0042795); RNA polymerase III type 3 promoter sequence-specific DNA binding (GO:0001006); snRNA transcription by RNA polymerase III (GO:0042796); snRNA-activating protein complex (GO:0019185)

Components:
- SNAPC5 (snRNA-activating protein complex subunit 5, UniProt O75971)
- SNAPC2 (snRNA-activating protein complex subunit 2, UniProt Q13487)
- SNAPC1 (snRNA-activating protein complex subunit 1, UniProt Q16533), 1 copy
- SNAPC4 (snRNA-activating protein complex subunit 4, UniProt Q5SXM2), 1 copy
- SNAPC3 (snRNA-activating protein complex subunit 3, UniProt Q92966), 1 copy

Reactome: R-HSA-83730
hu.MAP: huMAP3_01925.1, huMAP3_03323.1
Evidence: biological system reconstruction evidence based on inference from background scientific knowledge used in manual assertion (ECO:0005547)
References: PMID 9732265, PMID 11056176, PMID 36369505